Organism: Homo sapiens
Type: enzyme
EC: 3.1.3.9
Location: Endoplasmic reticulum membrane; Multi-pass membrane protein
General function: Involved in catalytic activity
Specific function: Hydrolyzes glucose-6-phosphate to glucose in the endoplasmic reticulum. May form with the glucose-6-phosphate transporter (SLC37A4/G6PT) a ubiquitously expressed complex responsible for glucose production through glycogenolysis and gluconeogenesis. Probably required for normal neutrophil function.
Domains: PAP2 (PF01569)

## Associated metabolites
Phosphate; Glucose 6-phosphate; Water; D-Glucose

## Pathways
gluconeogenesis

## Gene Ontology
Biological process: small molecule metabolic process; gluconeogenesis; transmembrane transport; carbohydrate metabolic process; glucose transport; glucose 6-phosphate metabolic process; glucose-6-phosphate transport
Cellular component: endoplasmic reticulum membrane; integral to membrane
Component: membrane; cell part
Function: catalytic activity
Molecular function: glucose-6-phosphatase activity

## References
PMID 15489334, PMID 12370122, PMID 12965222, PMID 13129915, PMID 14718531, PMID 14765991, PMID 19118303

Protein: Glucose-6-phosphatase 3 (gene G6PC3, UniProt Q9BUM1, HMDBP05099, locus 17q21.31); also called G-6-Pase 3, G6Pase 3, G6Pase-beta, Glucose-6-phosphatase beta, Ubiquitous glucose-6-phosphatase catalytic subunit-related protein